EC 3.5.4.41: 5'-deoxyadenosine deaminase (BRENDA)

Miller, D.; O'Brien, K.; Xu, H.; White, R.H. Identification of a 5'-deoxyadenosine deaminase in Methanocaldococcus jannaschii and its possible role in recycling the radical S-adenosylmethionine enzyme reaction product 5'-deoxyadenosine (2013), J. Bacteriol., 196, 1064-1072.
Organisms: Methanocaldococcus jannaschii, Methanocaldococcus jannaschii DSM 2661
Protein: dadD (Q58936) [Methanocaldococcus jannaschii, Methanocaldococcus jannaschii DSM 2661]
Natural substrates and products: 5'-deoxyadenosine + H2O -> 5'-deoxyinosine + NH3 (the enzyme is involved in the recycling of 5'-deoxyadenosine, whereupon the 5'-deoxyribose moiety of 5'-deoxyinosine is further metabolized to deoxyhexoses used for the biosynthesis of aromatic amino acids in methanogens) [Methanocaldococcus jannaschii]
Substrates and products: 5'-deoxyadenosine + H2O -> 5'-deoxyinosine + NH3 (catalytic efficiency of the enzyme for 5'-deoxyadenosine is 1000fold higher than for S-methyl-5'-thioadenosine, and 10000fold higher than with S-adenosyl-L-homocysteine or adenosine) [Methanocaldococcus jannaschii]
Metals and ions: Fe2+ (the activity found in the enzymes expressed with added Zn(II) and added Fe(II) are 2fold higher than when expressed with Ni(II) or without additional metal) [Methanocaldococcus jannaschii]; metal-dependent enzyme. The metal can not be removed from the enzyme nor can the nature of the catalytic metal be established. Dialysis of the wild-type enzyme for 3 days against a dipicolinic acid containing buffer fails to show any lowering enzyme activity, again indicating that chelation is not able to remove the bound metal in the active site. The catalytic metal is not removed by EDTA [Methanocaldococcus jannaschii]; Ni2+ (the activity found in the enzymes expressed with added Zn(II) and added Fe(II) are 2fold higher than when expressed with Ni(II) or without additional metal) [Methanocaldococcus jannaschii]; Zn2+ (the activity found in the enzymes expressed with added Zn(II) and added Fe(II) are 2fold higher than when expressed with Ni(II) or without additional metal) [Methanocaldococcus jannaschii]
Activators (+): EDTA (stimulates) [Methanocaldococcus jannaschii]
KM: 0.014 mM for 5'-deoxyadenosine (pH and temperature not specified in the publication, wild-type enzyme) [Methanocaldococcus jannaschii]; 0.021 mM for 5'-deoxyadenosine (pH and temperature not specified in the publication, mutant enzyme E150R) [Methanocaldococcus jannaschii]; 0.032 mM for 5'-deoxyadenosine (pH and temperature not specified in the publication, mutant enzyme Y136R) [Methanocaldococcus jannaschii]; 0.05 mM for 5'-deoxyadenosine (pH and temperature not specified in the publication, mutant enzyme Y136R/E150R) [Methanocaldococcus jannaschii]
kcat: 1.12 s-1 for 5'-deoxyadenosine (pH and temperature not specified in the publication, mutant enzyme Y136R/E150R) [Methanocaldococcus jannaschii]; 21 s-1 for 5'-deoxyadenosine (pH and temperature not specified in the publication, mutant enzyme E150R) [Methanocaldococcus jannaschii]; 330 s-1 for 5'-deoxyadenosine (pH and temperature not specified in the publication, mutant enzyme Y136R) [Methanocaldococcus jannaschii]; 120000 s-1 for 5'-deoxyadenosine (pH and temperature not specified in the publication, wild-type enzyme) [Methanocaldococcus jannaschii]
kcat/KM: 31 mM-1 s-1 for 5'-deoxyadenosine (pH and temperature not specified in the publication, mutant enzyme Y136R/E150R) [Methanocaldococcus jannaschii]; 17000 mM-1 s-1 for 5'-deoxyadenosine (pH and temperature not specified in the publication, mutant enzyme Y136R) [Methanocaldococcus jannaschii]; 98000 mM-1 s-1 for 5'-deoxyadenosine (pH and temperature not specified in the publication, mutant enzyme E150R) [Methanocaldococcus jannaschii]; 9100000 mM-1 s-1 for 5'-deoxyadenosine (pH and temperature not specified in the publication, wild-type enzyme) [Methanocaldococcus jannaschii]
Function: metabolism (the enzyme is involved in the recycling of 5'-deoxyadenosine, whereupon the 5'-deoxyribose moiety of 5'-deoxyinosine is further metabolized to deoxyhexoses used for the biosynthesis of aromatic amino acids in methanogens) [Methanocaldococcus jannaschii]
Variants: C294S (the wild-type and the C294S mutant strains are stable after heating for 10 min at 60°C) [Methanocaldococcus jannaschii]; E150R (less thermostable than wild-type enzyme, stable for 10 min at 50°C, showing a significant loss of activity at 60°C. kcat/Km for 5'-deoxyadenosine is 93fold lower than the kcat/Km for the wild-type enzyme) [Methanocaldococcus jannaschii]; Y136R (less thermostable than wild-type enzyme, stable for 10 min at 50°C, showing a significant loss of activity at 60°C. kcat/Km for 5'-deoxyadenosine is 535fold lower than the kcat/Km for the wild-type enzyme) [Methanocaldococcus jannaschii]; Y136R/E150R (less thermostable than wild-type enzyme. kcat/Km for 5'-deoxyadenosine is 290000fold lower than the kcat/Km for the wild-type enzyme) [Methanocaldococcus jannaschii]
Subunits: tetramer (4 * 57500) [Methanocaldococcus jannaschii]
Molecular weight: 57500 Da (4 * 57500) [Methanocaldococcus jannaschii]; 230000 Da (gel filtration) [Methanocaldococcus jannaschii]
Thermal stability: 50 °C (10 min, mutant enzyme Y136R/E150R loses 65% of its activity, mutant enzyme Y136R loses 20% of its activity, mutant enzyme E150R loses% of its activity) [Methanocaldococcus jannaschii]; 60 °C (10 min, wild-type enzyme loses 10% of its activity, mutant enzyme Y136R loses 60% of its activity, mutant enzyme E150R loses 75% of its activity) [Methanocaldococcus jannaschii]; 70 °C (10 min, mutant enzyme loses 66% of its activity) [Methanocaldococcus jannaschii]
Cloning: expression in Escherichia coli [Methanocaldococcus jannaschii]
Names used: DadD [Methanocaldococcus jannaschii]; MJ1541 (locus name) [Methanocaldococcus jannaschii]